microRNA: hsa-miR-199a-5p
Species: Rattus norvegicus
Database: miRTarBase
Content: experimentally tested microRNA to target interactions; genes are those of the organism named

Repressed targets with strong evidence (1):
- Grb10 (growth factor receptor bound protein 10): Luciferase reporter assay; PMID 24149516
